Relations of Homo sapiens ZNF503-AS1 in Comparative Toxicogenomics Database, through Pathway Commons

ZNF503-AS1 is affected by all-trans-retinoic acid [PMID 23830798]; entinostat [PMID 27188386]; nickel atom [PMID 24768652]; valproic acid [PMID 25979313].